A human disease entry

Genes:
  IKZF2 (IKAROS family zinc finger 2)

Name of this disease: Immunodysregulation with variable immunodeficiency and autoimmunity
KEGG disease H02958
Category: Immune system disease

Immunodysregulation with variable immunodeficiency and autoimmunity (IMDIA) is a combined immunodeficiency characterized by recurrent upper respiratory infections, thrush and mucosal ulcers, and chronic lymphadenopathy. Affected individuals displayed a profound reduction in circulating MAIT cell numbers. It has been reported that mutations in IKZF2 cause this disease. IKZF2 encodes the zinc-finger protein Helios, which can act both as an activator and repressor of transcription. Helios is a member of the Ikaros family of transcription factors with pivotal roles in T-follicular helper, NK- and T-regulatory cell physiology.

Classification:
  Human diseases in ICD-11 classification > 04 Diseases of the immune system > Primary immunodeficiencies > 4A01  Primary immunodeficiencies due to disorders of adaptive immunity

Cross-references:
  ICD-11: 4A01.21
  OMIM: 621233

References:
  Shahin T et al. Identification of germline monoallelic mutations in IKZF2 in patients with immune dysregulation. Blood Adv 6:2444-2451 (2022) doi:10.1182/bloodadvances.2021006367
  Hetemaki I et al. Loss-of-function mutation in IKZF2 leads to immunodeficiency with dysregulated germinal center reactions and reduction of MAIT cells. Sci Immunol 6:eabe3454 (2021) doi:10.1126/sciimmunol.abe3454
